# proto-oncogene serine/threonine-protein kinase mos
KEGG ortholog K04367
Symbol: MOS
EC: 2.7.11.1

Pathways:
* Oocyte meiosis (map04114)
* Regulation of actin cytoskeleton (map04810)
* Progesterone-mediated oocyte maturation (map04914)

Diseases:
* Oocyte/zygote/embryo maturation arrest (H01897)

Functional classification:
* KEGG Orthology (KO) > Brite Hierarchies > Protein families: metabolism > Protein kinases
* Enzymes > 2. Transferases > 2.7  Transferring phosphorus-containing groups > 2.7.11  Protein-serine/threonine kinases > 2.7.11.1  non-specific serine/threonine protein kinase
* Protein kinases > Serine/threonine kinases: Other > MOS family

Genes in model organisms:
* Homo sapiens (human): MOS
* Mus musculus (house mouse): Mos
* Rattus norvegicus (rat): Mos
* Danio rerio (zebrafish): mos

References:
* Watson R et al. Human DNA sequence homologous to the transforming gene (mos) of Moloney murine sarcoma virus. Proc Natl Acad Sci U S A 79:4078-82 (1982) PMID:6287464
